Influence of An
Antiviral immunity of Anopheles gambiae is highly compartmentalized, with distinct roles for RNA interference and gut microbiota. Guillaume Carissimo, et al. Proc Natl Acad Sci U S A. 2015 Jan 13;112(2):E176-E185. PMC4299212, F6

Influence of An. gambiae host-defense mechanisms upon blood-meal infection by ONNV and the human malaria parasite P. falciparum. Largely distinct suites of protective mechanisms operate within the midgut and hemocoel tissue compartments. (Left) Midgut entry of ONNV (blue) and P. falciparum (brown) within the blood meal is depicted. The enteric flora displays an opposite effect on infection by the two pathogens, facilitating infection by ONNV (acting as an agonist) and diminishing infection by P. falciparum (acting as an antagonist). (Middle) In the midgut epithelium, the JAK/STAT and Imd pathways limit infection by both pathogens, although the protective Imd response to ONNV or P. falciparum is mediated by distinct isoforms of the transcription factor Rel2 (). (Right) However, JAK/STAT and Imd have no detectable influence on viral load in the systemic hemocoel compartment when the midgut is bypassed by virus injection (). The siRNA pathway displays the inverse pattern, controlling viral infection in the hemocoel but with no influence over virus in the midgut. Little is known of the systemic hemocoel response to P. falciparum sporozoites. The antimicrobial effector CEC3 cooperates with viral infectivity in the midgut after blood exposure but was shown to protect against virus in the hemocoel after needle infection (). Two LRR protein immune factors, APL1A and APL1C, control ONNV infection in the midgut, whereas only APL1A protects against P. falciparum and APL1C has no effect on this parasite (). The mosquito complement protein TEP1, a subunit partner with APL1C in a functional immune complex, protects against P. falciparum () but has no effect on ONNV, which points to the likely existence of other unknown immune subunits interacting with APL1 proteins in distinct functional complexes that exhibit antiviral activity. The Toll pathway is not involved in either anti-ONNV or anti-P. falciparum midgut immunity, although Toll is involved in midgut protection against the rodent malaria parasite anti-Plasmodium berghei () and displays anti-ONNV activity in Anopheles cell culture ().
